Caption: PI3K/Akt signaling pathway and the chemical structure of natural compounds.
Paper: The Signaling Pathways and Targets of Natural Compounds from Traditional Chinese Medicine in Treating Ischemic Stroke. Xing-Hua Li, et al. Molecules. 2022 May;27(10):3099. PMC9148018, F6
Pathway figure: Signaling Pathways and Targets of Natural Compounds from Traditional Chinese Medicine in Treating Ischemic Stroke
